MNXR205127: reaction in the MetaNetX namespace

Reaction: Phosphatidate-Ld-Pc-Pool + H2O = 1,2-Diacylglycerol-Ld-Pc-Pool + 2 H(+) + phosphate
Mass and charge balanced.
Compounds:
- Phosphatidate-Ld-Pc-Pool (MNXM1563662; vmhM:HC02050), C5H7O8P*2, charge 0, SMILES [*]C(=O)OCC(COP(=O)(O)O)OC([*])=O
- H2O (WATER; mnx:WATER), H2O, charge 0, SMILES [H]O[H]
- 1,2-Diacylglycerol-Ld-Pc-Pool (MNXM1563667; vmhM:HC02056), C5H6O5*2, charge 0, SMILES [*]C(=O)OC[C@H](CO)OC([*])=O
- H(+) (MNXM1; mnx:PROTON), H, charge 1, SMILES [H+]
- phosphate (MNXM9; chebi:43474), HO4P, charge -2, SMILES [H]OP(=O)([O-])[O-]

The same reaction in each source database:
- VMH HMR_0597: Water + Phosphatidate-Ld-Pc-Pool => hydrogenphosphate + 1,2-Diacylglycerol-Ld-Pc-Pool
